Reaction: 5-amino-1-(5-phospho-beta-D-ribosyl)imidazole (MNXM1105983) + H(+) (MNXM1) + ADP (MNXM40333) = ATP (MNXM3) + 5-amino-1-(beta-D-ribosyl)imidazole (MNXM746711)
Mass and charge balanced.
Compounds:
- 5-amino-1-(5-phospho-beta-D-ribosyl)imidazole (MNXM1105983; chebi:137981), C8H13N3O7P, charge -1, SMILES NC1=C[NH+]=CN1[C@@H]1O[C@H](COP(=O)([O-])[O-])[C@@H](O)[C@H]1O
- H(+) (MNXM1; mnx:PROTON), H, charge 1, SMILES [H+]
- ADP (MNXM40333; chebi:456216), C10H12N5O10P2, charge -3, SMILES NC1=NC=NC2=C1N=CN2[C@@H]1O[C@H](COP(=O)([O-])OP(=O)([O-])[O-])[C@@H](O)[C@H]1O
- ATP (MNXM3; chebi:30616), C10H12N5O13P3, charge -4, SMILES NC1=NC=NC2=C1N=CN2[C@@H]1O[C@H](COP(=O)([O-])OP(=O)([O-])OP(=O)([O-])[O-])[C@@H](O)[C@H]1O
- 5-amino-1-(beta-D-ribosyl)imidazole (MNXM746711; chebi:142407), C8H14N3O4, charge 1, SMILES NC1=C[NH+]=CN1[C@@H]1O[C@H](CO)[C@@H](O)[C@H]1O

The same reaction in each source database:
- KEGG: ATP + 5-Amino-1-(beta-D-ribosyl)imidazole <=> ADP + Aminoimidazole ribotide
- MetaCyc: 5-amino-1-(beta-D-ribosyl)imidazole + ATP => 5-amino-1-(5-phospho-beta-D-ribosyl)imidazole + ADP + H+
- Rhea: 5-amino-1-(beta-D-ribosyl)imidazole + ATP = 5-amino-1-(5-phospho-beta-D-ribosyl)imidazole + ADP + H(+)
- ModelSEED: ATP + 1-(ribosyl)-5-aminoimidazole = ADP + H+ + AIR

Names: ATP:5-amino-1-(beta-D-ribosyl)imidazole 5'-phosphotransferase; aminoimidazole riboside kinase
EC numbers: 2.7.1.223 (aminoimidazole riboside kinase); 2.7.1.bl
Source identifiers: KEGG R12245, MetaCyc RXN-19750, Rhea 44748, ModelSEED rxn40851
MetaNetX MNXR168571
